A lipid-related gene of Homo sapiens (LIPID MAPS Proteome Database).

Summary: The annexins are a family of calcium-dependent phospholipid-binding proteins. Members of the annexin family contain 4 internal repeat domains, each of which includes a type II calcium-binding site. The calcium-binding sites are required for annexins to aggregate and cooperatively bind anionic phospholipids and extracellular matrix proteins. This gene encodes a divergent member of the annexin protein family in which all four homologous type II calcium-binding sites in the conserved tetrad core contain amino acid substitutions that ablate their function. However, structural analysis suggests that the conserved putative ion channel formed by the tetrad core is intact. [provided by RefSeq, Jul 2008]
Function: Low affinity receptor for acetylcholine known to be targeted by disease-causing pemphigus vulgaris antibodies in keratinocytes.
Similarity: Belongs to the annexin family.
Similarity: Contains 4 annexin repeats.
Subunit: Homodimer.
Tissue Specificity: Expressed in the stratified squamous skin epithelium, but not in epithelia of other types (at protein level).
GO function: acetylcholine receptor activity (IDA); calcium ion binding (IEA); calcium-dependent phospholipid binding (IEA); phosphatidylserine binding (IDA); phospholipid binding (IDA); protein homodimerization activity (TAS)
GO process: single organismal cell-cell adhesion (IDA); synaptic transmission (IDA)
GO component: cell surface (IDA); cytosol (IDA); extracellular vesicular exosome (IDA)
Domains: Annexin; Annexin repeat, conserved site; Annexin, type XXXI; Annexin_repeat

This is ANXA9, annexin A9 (Homo sapiens).